thiazovivin
Homo sapiens, Comparative Toxicogenomics Database, MeSH C545214

Interactions in context:
- thiazovivin inhibits the reaction [AGT protein results in increased phosphorylation of PPP1R12A protein] (PMID 24965170)
